# MYO1A
Organism: Homo sapiens
Identifier: Q9UBC5
Protein name: Unconventional myosin-Ia

Regulation collected from pathway and interaction resources:
MAP3K3 (Mitogen-activated protein kinase kinase kinase 3) acts on MYO1A [PhosphoPoint, SPIKE; PMID 14743216, 17145710]
TP73 (Tumor protein p73) regulates transcription of MYO1A [HTRIdb; PMID 21245298]

Intercellular roles and location: intracellular